MNXR178007: assimilatory sulfite reductase

Reaction: hydrogen sulfide + Acceptor + 3 H2O = a reduced two electron carrier + sulfite
Not balanced or not checked.
EC numbers: 1.8.99.1 (Deleted entry)

The same reaction in each source database:
- ModelSEED rxn27267 (assimilatory sulfite reductase; SULFITE-REDUCTASE-RXN.c; assimilatory-type sulfite reductase; hydrogen-sulfide:(acceptor) oxidoreductase; hydrogen-sulfide:acceptor oxidoreductase; sulfite reductase): 3 H2O + H2S + Acceptor = 6 H+ + Sulfite + Donor-H2
